ramiprilat
Mus musculus, Comparative Toxicogenomics Database, MeSH C052549

Interactions in context:
- BDKRB2 results in increased susceptibility to ramiprilat (PMID 10523327)
